Caption: Anthocyanin biosynthetic pathway and their genes expression levels in fruit peel development. Blue and red in the heatmap represent the down- and up-regulated structural genes, respectively. Differentially expressed genes including phenylalanine ammonia-lyase (PAL), cinnamate 4-monooxygenase (C4H), 4-coumarate-CoA ligase (4CL), chalcone synthase (CHS), chalcone isomerase (CHI), flavanone-3-hydroxylase (F3H), dihydroflavonol 4-reductase (DFR), anthocyanidin reductase (ANR), anthocyanidin synthase (ANS) and UDP-glucose: flavonoid-3-O-glycosyltranferase (UFGT). Four colored boxes showed the relative gene expression level measured by RNA-seq (average value). Gene names are listed in .
Paper: Integrated Analysis of the Metabolome and Transcriptome on Anthocyanin Biosynthesis in Four Developmental Stages of Cerasus humilis Peel Coloration. Xiaolong Ji, et al. Int J Mol Sci. 2021 Nov;22(21):11880. PMC8585068, F4
Pathway figure: Integrated Analysis of the Metabolome and Transcriptome on Anthocyanin Biosynthesis in Four Developmental Stages of Cerasus humilis Peel Coloration
